Category: Serine/threonine kinase
Organism: Homo sapiens
Source: Adhesome, mainclass

Members (14):
- AKT1, ILK, LIMK1, MAPK1, MAPK8, PAK1, PDPK1, PRKACA, PRKCA, PRKCD, PRKCE, PRKCQ, PRKD1, ROCK1